Rtf1 (MGI:MGI:1309480)
GO-CAM causal activity model. Organism: Mus musculus.

Annotated activities:
- Rtf1 acts causally upstream of or within blastocyst growth [mutant phenotype: PMID 24036311]
Other statements:
- Rtf1 (located in nucleolus) [direct assay: PMID 9701556]